MGST1 (Homo sapiens): relations recorded in Comparative Toxicogenomics Database
Pathway Commons computed the links between genes from records about chemicals. Many just mean that two genes share a chemical or a treatment in the cited papers.

MGST1 has its expression controlled by FGF2 [PMID 37664457]; NOG [PMID 27188386]; PON1 [PMID 21673326]; TGFB1 [PMID 30165855].
MGST1 has its state changed by AQP7 [PMID 11972053, 32406909]; AQP9 [PMID 11972053, 19341753, 32406909]; AS3MT [PMID 28537708, 32406909]; CTSL [PMID 23968587, 32406909]; GSTO1 [PMID 16930657, 32406909]; PNP [PMID 12928150, 19248796, 32406909]; SLCO1B1 [PMID 16479312, 32406909].
MGST1 is affected by 1-chloro-2,4-dinitrobenzene [PMID 20566472]; 17beta-estradiol [PMID 17982697, 20660070, 30165855]; 2,3,7,8-tetrachlorodibenzodioxine [PMID 15034205, 17101203, 19474220, 20106945, 21632981]; 2-palmitoylglycerol [PMID 37199045]; 3,3',4,4',5-pentachlorobiphenyl [PMID 21703328]; 4,4'-sulfonyldiphenol [PMID 31945527]; 8-Br-cAMP [PMID 22079614]; Arsenic [PMID 19945496, 32525701]; Bandrowski's base [PMID 20566472]; Bisphenol B [PMID 34186270]; CD437 [PMID 12958071]; Copper [PMID 30911355]; Delta(9)-tetrahydrocannabinol [PMID 29691375]; N(alpha)-methyl-L-tryptophan [PMID 31054353]; Tolmetin glucuronide [PMID 26528891]; aflatoxin B1 [PMID 27153756]; aflatoxin M1 [PMID 30928695]; all-trans-retinoic acid [PMID 20488242, 20530235, 21934132, 23724009, 33167477]; alpha-hexylcinnamaldehyde [PMID 20566472]; amiodarone [PMID 19774075]; antimonite [PMID 32076005]; arsenite(3-) [PMID 32076005, 32406909]; azaspiracid [PMID 28939011]; benzo[a]pyrene [PMID 15034205, 20106945, 21632981, 22228805, 22316170, 26001963 and 2 more]; benzo[a]pyrene diol epoxide I [PMID 17944540].
MGST1 is affected by beta-naphthoflavone [PMID 32858204]; bisphenol A [PMID 12075121, 21786754, 22576693, 28505145, 30903817, 34186270 and 1 more]; bisphenol F [PMID 34186270]; bosentan [PMID 29761207]; cadmium atom [PMID 29741670, 35301059]; caffeine [PMID 11793227]; carbamazepine [PMID 25979313]; chelator [PMID 30911355]; chenodeoxycholic acid [PMID 33819548]; cinnamyl alcohol [PMID 20566472]; cobalt dichloride [PMID 17553155]; cyclosporin A [PMID 25562108]; deoxycholic acid [PMID 33819548]; dexamethasone [PMID 18723825, 22733784, 25047013, 34464682]; dinophysistoxin 1 [PMID 28939011]; disodium selenite [PMID 16705456, 18175754]; disulfiram [PMID 20566472]; dorsomorphin [PMID 27188386]; eugenol [PMID 20566472]; glycochenodeoxycholic acid [PMID 33819548]; glycocholic acid [PMID 33819548]; glycodeoxycholic acid [PMID 33819548]; hydroquinone [PMID 15452088]; isoeugenol [PMID 20566472]; ivermectin [PMID 32959892].
MGST1 is affected by medroxyprogesterone acetate [PMID 20843944]; methimazole [PMID 20144635]; methyl methanesulfonate [PMID 23649840]; methylarsonous acid [PMID 19945496]; methylmercury chloride [PMID 20061341, 28001369]; nickel atom [PMID 24084258, 24768652, 25583101]; nickel sulfate [PMID 20566472, 22714537]; ochratoxin A [PMID 32905824]; paracetamol [PMID 11793227, 17562736, 25704631, 29067470, 33387578, 33819548]; parathion [PMID 17982697]; progesterone [PMID 20660070]; protein kinase inhibitor [PMID 28003376]; pyrrolizidine alkaloid [PMID 26100227]; sodium arsenite [PMID 20308225, 22714537]; sunitinib [PMID 31533062]; tartrazine [PMID 33819548]; thioacetamide [PMID 11793227, 34492290]; trichostatin A [PMID 24935251, 26272509, 27188386]; triclosan [PMID 30510588]; urethane [PMID 28818685]; valproic acid [PMID 25979313, 26272509, 27188386, 29154799]; vorinostat [PMID 27188386]; zoledronic acid [PMID 24714768].
MGST1 is in a complex with G3BP1.